L-lysine biosynthesis via DAP pathway in Serratia proteamaculans (strain 568)

Class: Amino-acid biosynthesis

Sub-pathway: (S)-tetrahydrodipicolinate from L-aspartate
Step 4 of 4: 4-hydroxy-tetrahydrodipicolinate reductase, gene dapB (Spro_0712), UniProt A8G9M8, EC 1.17.1.8
  (S)-2,3,4,5-tetrahydrodipicolinate + NAD(+) + H2O = (2S,4S)-4-hydroxy-2,3,4,5-tetrahydrodipicolinate + NADH + H(+) [RHEA:35323]
  (S)-2,3,4,5-tetrahydrodipicolinate + NADP(+) + H2O = (2S,4S)-4-hydroxy-2,3,4,5-tetrahydrodipicolinate + NADPH + H(+) [RHEA:35331]
  Location: Cytoplasm
  Function: Catalyzes the conversion of 4-hydroxy-tetrahydrodipicolinate (HTPA) to tetrahydrodipicolinate.
  Evidence for the pathway: by sequence model

Sub-pathway: LL-2,6-diaminopimelate from (S)-tetrahydrodipicolinate (succinylase route)
Step 1 of 3: 2,3,4,5-tetrahydropyridine-2,6-dicarboxylate N-succinyltransferase, gene dapD (Spro_3793), UniProt A8GIE9, EC 2.3.1.117
  (S)-2,3,4,5-tetrahydrodipicolinate + succinyl-CoA + H2O = (S)-2-succinylamino-6-oxoheptanedioate + CoA [RHEA:17325]
  Location: Cytoplasm
  Evidence for the pathway: by sequence model
Step 3 of 3: Succinyl-diaminopimelate desuccinylase, gene dapE (Spro_3501), UniProt A8GHK9, EC 3.5.1.18
  N-succinyl-(2S,6S)-2,6-diaminopimelate + H2O = (2S,6S)-2,6-diaminopimelate + succinate [RHEA:22608]
  Cofactors: Zn(2+), Co(2+)
  Function: Catalyzes the hydrolysis of N-succinyl-L,L-diaminopimelic acid (SDAP), forming succinate and LL-2,6-diaminopimelate (DAP), an intermediate involved in the bacterial biosynthesis of lysine and meso-diaminopimelic acid, an essential component of bacterial cell walls.
  Evidence for the pathway: by sequence model

Sub-pathway: DL-2,6-diaminopimelate from LL-2,6-diaminopimelate
Step 1 of 1: Diaminopimelate epimerase, gene dapF (Spro_0182), UniProt A8G852, EC 5.1.1.7
  (2S,6S)-2,6-diaminopimelate = meso-2,6-diaminopimelate [RHEA:15393]
  Location: Cytoplasm
  Evidence for the pathway: by sequence model
